Regulation of the TGFB/Smad signaling pathway in glaucoma
Mutual regulation of the Hippo/Wnt/LPA/TGF-β signaling pathways and their roles in glaucoma (Review). Xin Wang, et al. Int J Mol Med. 2018 Mar;41(3):1201-1212. PMC5819904, F4

Regulation of the TGF-β/Smad signaling pathway in glaucoma. TGF-β combines with the type II receptor, then phosphorylates the type I receptor, leading to the activation of this type I receptor. TGF-β2 promotes the synthesis of collagen protein and fiber connection protein, and inhibits the synthesis of hyaluronic acid. TGF-β2 promotes enzymes to inhibit the accumulation of the ECM. The TMC can secrete enzymes, promoting the accumulation of the ECM and increasing the aqueous outflow resistance. SMADA2/3 promotes the accumulation of the ECM in the HTM, leading to an increase in the aqueous outflow resistance and ocular hypertension, finally resulting in primary open-angle glaucoma. TGF-β, transforming growth factor-β; ECM, extracellular matrix; TAZ, transcriptional co-activator with PDZ-binding motif; TMC, trabecular meshwork cell.

Automatic matches of the figure's words to Homo sapiens gene names (unchecked): PIK3CA, SMAD2, SMAD3, PIK3R5, PIK3R4, SMAD5, SMAD9, SMAD7, PIK3CB, PIK3CD, SMAD6, PIK3R6, SMAD4, SMAD1, TGFB3, PDP1, YWHAQ, TGFB2, PIK3R3, TGFB1, PIK3CG
